UGT1A8 (Homo sapiens): relations recorded in Comparative Toxicogenomics Database
Pathway Commons computed the links between genes from records about chemicals. Many just mean that two genes share a chemical or a treatment in the cited papers.

UGT1A8 catalyses a step that follows the step catalysed by ACHE [PMID 12920162, 30080993]; AKR1C3 [PMID 15117964, 15472229, 17898154, 19010312, 20036328]; BCHE [PMID 12920162, 30080993]; CES2 [PMID 8930175, 12920162]; CGB3 [PMID 15117964, 15472229, 17898154, 22429990]; CGB5 [PMID 15117964, 15472229, 17898154, 22429990]; CGB8 [PMID 15117964, 15472229, 17898154, 22429990]; CYP19A1 [PMID 9435150, 15117964, 15472229, 16024248, 16030167, 16054388 and 5 more]; CYP1A1 [PMID 15117964, 15310245, 15502008, 15986396, 16167840, 17279779 and 1 more]; CYP1A2 [PMID 12401345, 15117964, 15155557, 15310245, 15502008, 15986396 and 14 more]; CYP1B1 [PMID 14557274, 15310245, 15986396, 17279779, 19666078]; CYP2C19 [PMID 9714305, 15117964, 15310245, 15472229, 15986396, 17279779 and 1 more]; CYP2D6 [PMID 12920162, 15625333, 16595712, 21241245]; CYP3A4 [PMID 19487251, 31299240]; FSHB [PMID 15117964, 15472229, 17028438, 17898154, 18535249, 29273543]; HSD17B1 [PMID 15117964, 15472229, 16054388, 17898154, 18855374]; HSD17B12 [PMID 15117964, 15472229, 16166196, 17280614, 17641292, 17898154]; HSD17B2 [PMID 15117964, 15472229, 16054388, 17898154]; HSD17B4 [PMID 15117964, 15472229, 16054388, 17898154]; HSD17B7 [PMID 15117964, 15472229, 16054388, 17898154]; IGF2 [PMID 15117964, 15472229, 17898154, 24055520]; SLC22A1 [PMID 14557274, 15502008, 24947867]; SLC22A11 [PMID 12388633, 15117964]; SLC22A6 [PMID 12388633, 14557274, 15117964, 15843492, 21244849]; SLC22A7 [PMID 12388633, 15117964].
UGT1A8 catalyses a step that follows the step catalysed by SLC22A8 [PMID 14557274, 21244849]; SLC22A9 [PMID 12388633, 15117964, 15843492]; SLCO1A2 [PMID 14557274, 15502008, 24947867]; SLCO1B1 [PMID 14557274, 15502008, 16534140, 24947867, 31299240]; SLCO1B3 [PMID 14557274, 15502008, 16534140, 24947867, 31299240]; SLCO2A1 [PMID 14557274, 15502008, 24947867]; SLCO2B1 [PMID 14557274, 15502008, 24947867]; SLCO5A1 [PMID 14557274, 15502008, 24947867]; TGFB1 [PMID 15117964, 15472229, 17898154, 18635743]; TNF [PMID 15117964, 15472229, 16030167, 17898154].
UGT1A8 controls consumption of (S)-naringenin [PMID 14557274]; 1-Hydroxypyrene [PMID 15802387]; 17alpha-ethynylestradiol [PMID 17898154]; 17beta-estradiol [PMID 15117964, 15472229, 17898154]; 2',4,4',6'-tetrahydroxychalcone [PMID 14557274]; 2',5'-Dihydroxychalcone [PMID 14557274]; 2-hydroxy-17beta-estradiol [PMID 15117964]; 2-hydroxyestrone [PMID 15117964]; 2-methoxy-17beta-estradiol [PMID 15117964]; 3-phenylpropionic acid [PMID 15117964]; 4-[(1E)-1,2-diphenylbut-1-en-1-yl]phenol [PMID 29285606]; 4-hydroxyestrone [PMID 15117964]; 4-methylumbelliferone [PMID 15378558, 15502008, 15802387, 31812603, 33290829]; 4-nitrophenol [PMID 15502008, 15802387]; N-hydroxy-PhIP [PMID 15310245, 15986396]; Resveratrol [PMID 23965644]; Thymol [PMID 14557274]; acetylsalicylic acid [PMID 15117964]; alizarin [PMID 14557274]; anthracene-1,8,9-triol [PMID 15117964]; anthraflavic acid [PMID 14557274]; anthrarobin [PMID 14557274]; apigenin [PMID 14557274]; benzo[a]pyrene [PMID 14557274]; bergomottin [PMID 14557274].
UGT1A8 controls consumption of biochanin A [PMID 14557274]; caffeic acid [PMID 15117964]; calycosin [PMID 25044472]; capsaicin [PMID 14557274]; chlorogenic acid [PMID 15117964]; chrysin [PMID 14557274, 15502008]; clofibric acid [PMID 15117964]; coumestrol [PMID 14557274]; curcumin [PMID 14557274]; daidzein [PMID 14557274]; dibenzo[a,l]pyrene [PMID 21780761]; diclofenac [PMID 15117964]; diethylstilbestrol [PMID 23126256]; diflunisal [PMID 15117964]; diphenylacetic acid [PMID 15117964]; emodin [PMID 14557274]; entacapone [PMID 15802387]; equol [PMID 14557274]; estriol [PMID 15117964, 15502008]; estrone [PMID 15117964, 15472229]; etoposide [PMID 17151191]; eugenol [PMID 14557274]; fenoprofen [PMID 15117964]; ferulic acid [PMID 15117964]; fisetin [PMID 14557274].
UGT1A8 controls consumption of flurbiprofen [PMID 15117964]; formononetin [PMID 14557274]; furosemide [PMID 15117964]; galangin [PMID 14557274]; genistein [PMID 14557274]; glabridin [PMID 25765239]; hydratropic acid [PMID 15117964]; ibuprofen [PMID 15117964]; indometacin [PMID 15117964, 15843492]; indoprofen [PMID 15117964]; irinotecan [PMID 15833930, 17898154, 35930428]; isoliquiritigenin [PMID 14557274]; isovaleric acid [PMID 15117964]; kaempferol [PMID 14557274]; masoprocol [PMID 14557274]; mefenamic acid [PMID 15117964]; methyl salicylate [PMID 15117964]; mono(2-ethylhexyl) phthalate [PMID 27071666]; morin [PMID 14557274]; morphine [PMID 12920162]; ortho-vanillin [PMID 15117964]; paracetamol [PMID 8687483, 15117964, 15502008, 16258079]; pectolinarigenin [PMID 37797876]; phloretin [PMID 14557274]; plumbagin [PMID 14557274].
UGT1A8 controls consumption of pterostilbene [PMID 23965644]; puerarin [PMID 22648071]; quercetin [PMID 14557274, 15502008]; quinizarin [PMID 14557274]; raloxifene hydrochloride [PMID 23682072]; salicylic acid [PMID 15117964]; scopoletin [PMID 15802387]; sulindac [PMID 15843492]; sulindac sulfone [PMID 15843492]; trans-cinnamic acid [PMID 15117964]; ursodeoxycholic acid [PMID 31299240]; vanillic acid [PMID 15117964]; vanillin [PMID 15117964]; vorinostat [PMID 25393417]; zearalenone [PMID 14557274].
UGT1A8 controls production of 4-methylumbelliferone beta-D-glucuronide [PMID 31812603, 33290829].
UGT1A8 is affected by (+)-catechin [PMID 35868516]; 2,3,7,8-tetrachlorodibenzodioxine [PMID 16155002, 28213091]; 3-methylcholanthrene [PMID 19118567, 28601433]; 4-methylumbelliferone [PMID 26875642]; Aflatoxin G1 [PMID 37164184]; Auriculasin [PMID 31515991]; CGP 52608 [PMID 28238834]; Canagliflozin [PMID 33440186]; Licochalcone A [PMID 26875642]; Nor-9-carboxy-delta9-THC [PMID 30521419]; Omeprazole [PMID 19118567]; S-(1,2-dichlorovinyl)-L-cysteine [PMID 36576512]; aflatoxin B1 [PMID 27153756, 37164184]; amentoflavone [PMID 29470958]; baicalein [PMID 33440186]; belinostat [PMID 33290829]; beta-naphthoflavone [PMID 19118567, 28601433, 32151702]; bisphenol A [PMID 24214726]; caffeic acid [PMID 35868516]; chenodeoxycholic acid [PMID 27174168]; chlorogenic acid [PMID 35868516]; doxycycline [PMID 22273977]; galangin [PMID 35063619]; methotrexate [PMID 20854796]; opicapone [PMID 35810997].
UGT1A8 is affected by osimertinib [PMID 34044055]; p-Coumaric acid [PMID 35868516]; p-coumaric acid [PMID 35868516]; phenylbutazone [PMID 23126256, 33290829]; phloretin [PMID 35868516]; phlorizin [PMID 35868516]; pregnenolone 16alpha-carbonitrile [PMID 16155002]; procyanidin B2 [PMID 35868516]; propofol [PMID 15378558]; pterostilbene [PMID 31812603]; salvigenin [PMID 33440186]; vorinostat [PMID 18769122]; wogonin [PMID 33440186].
UGT1A8 is in a complex with RORA.